mir430c-8 (ZFIN:ZDB-MIRNAG-090929-220)
Organism: Danio rerio
Type: Gene Ontology causal activity model

Annotated activities:
- dre-mir-430c-8 acts causally upstream of or within ventricular system development [PMID 20448148]